XIAP (Homo sapiens): relations recorded in Comparative Toxicogenomics Database
Pathway Commons computed the links between genes from records about chemicals. Many just mean that two genes share a chemical or a treatment in the cited papers.

XIAP changes the state of CASP3 [PMID 8700869, 9390557, 9922454, 10206961, 12011067, 15573119 and 2 more]; PARP1 [PMID 22627131]; PTK2 [PMID 30590774].
XIAP controls expression of HMOX1 [PMID 30590774]; NQO1 [PMID 30590774].
XIAP has its expression controlled by ALDH2 [PMID 19429258]; BBC3 [PMID 35022897]; BCL2 [PMID 16215670]; CXCL8; DIABLO [PMID 31699976]; FAS [PMID 19633536]; GNAS; LTA; MET [PMID 22729845]; MT2A [PMID 28507149]; NOG [PMID 27188386]; NUPR1 [PMID 31699976]; RELA [PMID 21347231]; TGFB2 [PMID 20606027]; TNF [PMID 17673311, 30096344, 32035082]; TNFSF10 [PMID 15993848, 17410615, 19497411, 19643600, 20804743]; XAF1 [PMID 28122345].
XIAP has its state changed by CASP3 [PMID 20856198]; CES2 [PMID 11716702, 11751522, 12171891, 15592324, 16203781, 16271446]; OGA; TNFSF10 [PMID 17909059, 19100720].
XIAP is affected by (-)-epigallocatechin 3-gallate [PMID 15705601]; (1->3)-beta-D-glucan [PMID 16803582]; 1'-acetoxychavicol acetate [PMID 15905586]; 1,2,5,6,9,10-hexabromocyclododecane [PMID 31200309]; 15-deoxy-delta(12,14)-prostaglandin J2 [PMID 15498850, 16299251]; 17beta-estradiol [PMID 19167446, 23144751, 32145629, 36460128]; 2,2',4,4'-Tetrabromodiphenyl ether [PMID 19576244, 27589474]; 2-(2-amino-3-methoxyphenyl)chromen-4-one [PMID 30801954]; 2-Hydroxy-6-(8,11,14-pentadecatrienyl)benzoic acid [PMID 18349320]; 2-deoxy-D-glucose [PMID 23041229]; 2-methoxy-17beta-estradiol [PMID 16356831]; 3,3'-diindolylmethane [PMID 22290291]; 3-isobutyl-1-methyl-7H-xanthine [PMID 21255191]; 4-(N-nitrosomethylamino)-1-(3-pyridyl)butan-1-one [PMID 30259641]; 4-hydroxyphenyl retinamide [PMID 17159502]; 5-aza-2'-deoxycytidine [PMID 19732952]; 5-fluorouracil [PMID 16628085, 22963400, 28599477]; Arsenic [PMID 19962721]; Arsenic Trioxide [PMID 16105982, 16174796, 17673311, 18359480, 18546268, 19763917 and 13 more]; BAPTA [PMID 16223472]; BKM120 [PMID 30316766]; Brusatol [PMID 33465425]; CGP 52608 [PMID 28238834]; Calpeptin [PMID 16223472]; Cinobufagin [PMID 23164673].
XIAP is affected by Copper [PMID 20971185, 30911355]; Diallyl sulfide [PMID 17647244]; Docetaxel [PMID 15688368, 17308071]; Echinocystic acid [PMID 15863893]; Evodiamine [PMID 15710601]; Glyphosate [PMID 31874349, 32800223]; Hexamethonium [PMID 16601104]; LY294002 [PMID 15339911, 18071906, 20856197]; Magnolol [PMID 31714653]; N-(2-aminoethyl)-5-chloroisoquinoline-8-sulfonamide [PMID 15520213]; N-[2-(4-bromocinnamylamino)ethyl]isoquinoline-5-sulfonamide [PMID 21255191]; N-acetyl-L-cysteine [PMID 15173093, 19679660, 21310227, 22578287]; N-benzyloxycarbonyl-L-leucyl-L-leucyl-L-leucinal [PMID 16287099, 19812371, 21411500, 22627131, 23423712, 31699976]; N-tosyl-L-phenylalanyl chloromethyl ketone [PMID 19679660]; Nicotine [PMID 16601104, 18676776, 20727180, 21267677, 30259641]; Pentoxifylline [PMID 20804743]; Rebamipide [PMID 29054700]; Resveratrol [PMID 12689943, 16490592, 17049120, 17164350, 17261084, 21248286 and 3 more]; Rosiglitazone [PMID 19467017, 19731824]; SB 203580 [PMID 30801954]; SC560 [PMID 16391822]; Triptolide [PMID 18922616]; U0126 [PMID 23423712]; Vitamin E [PMID 15566391, 16054126]; Zinc deficiency [PMID 18593933].
XIAP is affected by acetylsalicylic acid [PMID 19595669]; acrolein [PMID 32699268]; actinomycin D [PMID 12430140]; aflatoxin B1 [PMID 19770486, 28943387]; all-trans-retinoic acid [PMID 19467017, 19731824]; alpha-pinene [PMID 32699268]; alvocidib [PMID 10887097, 11751522, 12517783, 15385934, 15972445, 16951203]; andrographolide [PMID 23845849]; anthra[1,9-cd]pyrazol-6(2H)-one [PMID 23423712]; aprepitant [PMID 30145367]; atrazine [PMID 18585445]; bendamustine [PMID 12948851, 15359644]; benzo[a]pyrene [PMID 27901495]; benzo[a]pyrene diol epoxide I [PMID 19150397, 20018196]; bisphenol A [PMID 32407858, 33312107, 34947998, 37581432]; bisphenol F [PMID 33312107]; bortezomib [PMID 15173093, 15543232, 17326159, 17626072, 18223231, 18451165 and 5 more]; busulfan [PMID 20933509]; cadmium atom [PMID 28507149, 28949029, 35301059]; calcitriol [PMID 12479363]; camptothecin [PMID 16061681, 19633536]; cannabidiol [PMID 30096889, 31699976]; cantharidin [PMID 27113412]; carbamazepine [PMID 24752500]; casticin [PMID 29098808].
XIAP is affected by chelator [PMID 30911355]; chlorpyrifos [PMID 32800223]; chromium(6+) [PMID 24530425, 29069462]; chrysazin [PMID 21126053]; chrysin [PMID 16215670]; ciglitazone [PMID 17940898]; cinnamaldehyde [PMID 15566391]; cisplatin [PMID 15863139, 16391810, 18058806, 18071906, 21118639, 21255191 and 2 more]; cladribine [PMID 12948851]; clofarabine [PMID 20933509]; colforsin daropate hydrochloride [PMID 21255191]; copper(II) sulfate [PMID 19549813]; cordycepin [PMID 21310227]; crizotinib [PMID 22729845]; crocidolite asbestos [PMID 21570478]; curcumin [PMID 15911101, 16023083, 16173963, 16219905, 16243823, 17596214 and 7 more]; cyclosporin A [PMID 25562108]; cypermethrin [PMID 27704156]; deguelin [PMID 17035597]; deltamethrin [PMID 32800223]; demethoxycurcumin [PMID 34291863]; dexamethasone [PMID 11399663, 16144937, 21420233]; diallyl disulfide [PMID 17647244]; diallyl trisulfide [PMID 21411500, 22578287, 25205294, 34995734]; diclofenac [PMID 24752500].
XIAP is affected by dorsomorphin [PMID 27188386]; doxorubicin [PMID 11911975, 15359644, 15911101, 17223244, 17521628, 18071906 and 2 more]; ellipticine [PMID 16027529, 21843585]; embelin [PMID 28722333]; entinostat [PMID 15059916, 15964800]; enzyme inhibitor [PMID 23301498]; epothilone [PMID 12517783]; estrone [PMID 21767602]; etacrynic acid [PMID 23082001]; ethanol; fenvalerate [PMID 28949029]; fluoride salt [PMID 19962721]; gadodiamide [PMID 20959327]; gallic acid [PMID 21420233]; genistein [PMID 18546268, 19497411]; gingerol [PMID 25034532]; glutathione [PMID 12140745]; guggulsterone [PMID 15322087]; hydrogen peroxide [PMID 18951874, 20606027, 21347231]; hyperforin [PMID 32485087]; idarubicin [PMID 18922616]; indole-3-methanol [PMID 15811958, 16082211]; indometacin [PMID 17873517]; irinotecan [PMID 11751522]; lipopolysaccharide [PMID 31935363].
XIAP is affected by lonafarnib [PMID 15090542]; lonidamine [PMID 20605902, 21889928]; luteolin [PMID 16140950]; mangiferin [PMID 21420233, 21547680, 26996543]; melittin [PMID 21456063]; mercury dichloride [PMID 27188386]; methylarsonous acid [PMID 23487506]; methylparaben [PMID 24481588]; metiram [PMID 32800223]; minocycline [PMID 20606027]; mitoxantrone [PMID 15359644]; niclosamide [PMID 20215516]; nitric oxide [PMID 15126337]; ozone [PMID 32699268]; paclitaxel [PMID 16356831, 18071906, 18451153]; palmitoyl glycerol [PMID 37466199]; paracetamol [PMID 21420995, 27761495, 32479839, 33387578]; paraquat [PMID 18836921]; pentachlorophenol [PMID 30590774]; phenethyl caffeate [PMID 15291876]; phenethyl isothiocyanate [PMID 16054126]; polychlorobiphenyl [PMID 21334430]; pyranone [PMID 21296074]; pyrethrins [PMID 35321623]; quercetin [PMID 18359480, 20596804, 24612139].
XIAP is affected by reactive oxygen species [PMID 15173093, 17136320, 23660334]; regorafenib [PMID 30801954]; rifampicin [PMID 12645856]; romidepsin [PMID 18223231]; rottlerin [PMID 22902833]; seliciclib [PMID 16140939, 16230394, 16275999]; silicon dioxide [PMID 25351596]; silver molecular entity [PMID 30096344]; sirolimus [PMID 18058806]; sodium arsenite [PMID 22627131]; sorafenib [PMID 16109713, 17909059, 18200035]; spermidine [PMID 21349322]; sulforaphane [PMID 26833863]; tanespimycin [PMID 15993848]; temozolomide [PMID 17638900, 28122345]; testosterone undecanoate [PMID 19074003]; thalidomide [PMID 15858615]; thapsigargin [PMID 15339911, 16382148]; theophylline [PMID 18951874]; thimerosal [PMID 12140745, 16649253]; thymoquinone [PMID 31935363]; topotecan [PMID 19812371]; trichostatin A [PMID 24935251]; trovafloxacin [PMID 32035082]; valproic acid [PMID 17292431, 23179753, 25979313, 26272509, 27188386].
XIAP is affected by volatile organic compound [PMID 32699268]; vorinostat [PMID 15173093, 15964800, 16144943, 16377638, 17410615, 19643600]; zerumbone [PMID 16007145]; zoledronic acid [PMID 19036117].
XIAP is in a complex with CASP3; CASP9; DIABLO; RORA.